Biotin biosynthesis in Cutibacterium acnes (strain DSM 16379 / KPA171202) (Propionibacterium acnes)

Class: Cofactor biosynthesis

Member: Biotin biosynthesis bifunctional protein BioWF, gene PPA1866, UniProt Q6A6M4, EC 6.2.1.14, 2.3.1.47
  heptanedioate + ATP + CoA = 6-carboxyhexanoyl-CoA + AMP + diphosphate [RHEA:14781]
  6-carboxyhexanoyl-[ACP] + L-alanine + H(+) = (8S)-8-amino-7-oxononanoate + holo-[ACP] + CO2 [RHEA:42288]
  Cofactors: Mg(2+), pyridoxal 5'-phosphate

Sub-pathway: biotin from 7,8-diaminononanoate
Step 2 of 2: Biotin synthase, gene bioB (PPA1407), UniProt Q6A7V7, EC 2.8.1.6
  (4R,5S)-dethiobiotin + (sulfur carrier)-SH + 2 reduced [2Fe-2S]-[ferredoxin] + 2 S-adenosyl-L-methionine = (sulfur carrier)-H + biotin + 2 5'-deoxyadenosine + 2 L-methionine + 2 oxidized [2Fe-2S]-[ferredoxin] [RHEA:22060]
  Cofactors: [4Fe-4S] cluster, [2Fe-2S] cluster
  Function: Catalyzes the conversion of dethiobiotin (DTB) to biotin by the insertion of a sulfur atom into dethiobiotin via a radical-based mechanism.
  Evidence for the pathway: by sequence model
